(S)-3-Hydroxytetradecanoyl-CoA (cpd03115) in ModelSEED biochemistry

formula C35H58N7O18P3S, charge -4, mass 990.0; SMILES CCCCCCCCCCC[C@H](O)CC(=O)SCCNC(=O)CCNC(=O)[C@H](O)C(C)(C)COP(=O)([O-])OP(=O)([O-])OC[C@H]1O[C@@H](n2cnc3c(N)ncnc32)[C@H](O)[C@@H]1OP(=O)([O-])[O-]; InChIKey OXBHKMHNDGRDCZ-STLSENOWSA-J

Synonyms: (3S)-hydroxytetradecanoyl-CoA; 3'-phosphonatoadenosine 5'-{3-[(3R)-3-hydroxy-4-({3-[(2-{[(3S)-3-hydroxytetradecanoyl]sulfanyl}ethyl)amino]-3-oxopropyl}amino)-2,2-dimethyl-4-oxobutyl] diphosphate}; 3-hydroxytetradecanoyl-CoA

KEGG C05260; MetaCyc CPD0-1161; ChEBI 62614; BiGG 3htdcoa

Formed in:
- H2O + (2E)-Tetradecenoyl-[acp] <=> (S)-3-Hydroxytetradecanoyl-CoA (rxn12265)
- (S)-3-Hydroxytetradecanoyl-CoA [inside] <=> (S)-3-Hydroxytetradecanoyl-CoA [outside] (rxn31575)
Consumed in:
- (S)-3-Hydroxytetradecanoyl-CoA <=> H2O + (2E)-Tetradecenoyl-CoA (rxn03241, EC 4.2.1.17, 4.2.1.74)
- NAD + (S)-3-Hydroxytetradecanoyl-CoA <=> NADH + H+ + 3-Oxotetradecanoyl-CoA (rxn06777, EC 1.1.1.211, 1.1.1.35)
- H2O + (S)-3-Hydroxytetradecanoyl-CoA => CoA + H+ + (3S)-hydroxytetradecanoate (rxn53801)